ICI D2788
Mus musculus, Comparative Toxicogenomics Database, MeSH C082246

Effects on cell and tissue processes:
- ICI D2788 inhibits the reaction [Dronabinol affects chemical synaptic transmission], in Prefrontal Cortex, Pyramidal Cells, Neurons (PMID 32329240)
